MNXR169816: phenylacetonitrile alpha-monooxygenase

Reaction: reduced [NADPH--hemoprotein reductase] + phenylacetonitrile + O2 = oxidized [NADPH--hemoprotein reductase] + (R)-mandelonitrile + H2O
Not balanced or not checked.
Compounds:
- reduced [NADPH--hemoprotein reductase] (MNXM1090405; rheaG:11964)
- phenylacetonitrile (MNXM2709; chebi:25979), C8H7N, charge 0, SMILES N#CCC1=CC=CC=C1
- O2 (MNXM735438; chebi:15379), O2, charge 0, SMILES O=O
- oxidized [NADPH--hemoprotein reductase] (MNXM1090406; rheaG:11965)
- (R)-mandelonitrile (MNXM1106179; chebi:18450), C8H7NO, charge 0, SMILES N#C[C@H](O)C1=CC=CC=C1
- H2O (WATER; mnx:WATER), H2O, charge 0, SMILES [H]O[H]
EC numbers: 1.14.14.77 (phenylacetonitrile alpha-monooxygenase)

The same reaction in each source database:
- Rhea 52164: phenylacetonitrile + reduced [NADPH--hemoprotein reductase] + O2 = (R)-mandelonitrile + oxidized [NADPH--hemoprotein reductase] + H2O + H(+)
